L-arginine(in) + L-methionine(out) + Na(+)(out) = L-arginine(out) + L-methionine(in) + Na(+)(in)
Rhea reaction RHEA:70843

Left side:
- L-arginine [L-argininium(1+)] (inside): CHEBI:32682; formula C6H15N4O2, charge 1; SMILES NC(=[NH2+])NCCC[C@H]([NH3+])C(=O)[O-]
- L-methionine [L-methionine zwitterion] (outside): CHEBI:57844; formula C5H11NO2S, charge 0; SMILES CSCC[C@H]([NH3+])C(=O)[O-]
- Na(+) [sodium(1+)] (outside): CHEBI:29101; formula Na, charge 1; SMILES [Na+]
Right side:
- L-arginine [L-argininium(1+)] (outside): CHEBI:32682; formula C6H15N4O2, charge 1; SMILES NC(=[NH2+])NCCC[C@H]([NH3+])C(=O)[O-]
- L-methionine [L-methionine zwitterion] (inside): CHEBI:57844; formula C5H11NO2S, charge 0; SMILES CSCC[C@H]([NH3+])C(=O)[O-]
- Na(+) [sodium(1+)] (inside): CHEBI:29101; formula Na, charge 1; SMILES [Na+]
Reaction SMILES (left to right): NC(=[NH2+])NCCC[C@H]([NH3+])C(=O)[O-].CSCC[C@H]([NH3+])C(=O)[O-].[Na+]>>NC(=[NH2+])NCCC[C@H]([NH3+])C(=O)[O-].CSCC[C@H]([NH3+])C(=O)[O-].[Na+]
Status: approved, transport across a membrane, chemically balanced.

Enzymes curated in Swiss-Prot (6 proteins, 6 organisms):
- Homo sapiens (Human): SLC7A6, Y+L amino acid transporter 2 (Q92536; experimental; PMID:10903140)
- Danio rerio (Zebrafish) (Brachydanio rerio): slc7a6, Y+L amino acid transporter 2 (Q59I64; by similarity)
- Mus musculus (Mouse): Slc7a6, Y+L amino acid transporter 2 (Q8BGK6; by similarity)
- Rattus norvegicus (Rat): Slc7a6, Y+L amino acid transporter 2 (D3ZMM8; by similarity)
- Xenopus laevis (African clawed frog): slc7a6, Y+L amino acid transporter 2 (A1L3M3; by similarity)
- Xenopus tropicalis (Western clawed frog) (Silurana tropicalis): slc7a6, Y+L amino acid transporter 2 (Q28I80; by similarity)

Literature: PMID:10903140
